# rstA regulon

Organism: Escherichia coli K-12 MG1655
Source: CoryneRegNet 7

Activated targets (5):
Operon starting at b1224
  - narJ (b1226), nitrate reductase 1 molybdenum cofactor assembly chaperone: experimental (RegulonDB)
  - narG (b1224), nitrate reductase A subunit alpha: site GCGTCATTTAGTTACAA, experimental (RegulonDB)
  - narH (b1225), nitrate reductase A subunit beta: experimental (RegulonDB)
  - narI (b1227), nitrate reductase A subunit gamma: experimental (RegulonDB)
- asr (b1597), periplasmic chaperone Asr: site TGTACATATCGTTACAC, experimental (RegulonDB)

Repressed targets (5):
Operon starting at b1040
  - csgD (b1040), DNA-binding transcriptional dual regulator CsgD: site TGTAACTAAATGTA, experimental (RegulonDB)
  - csgE (b1039), curli assembly component CsgE: experimental (RegulonDB)
  - csgG (b1037), curli secretion channel: experimental (RegulonDB)
  - csgF (b1038), curli assembly component CsgF: experimental (RegulonDB)
- ompF (b0929), outer membrane porin F: site ATGTAACCAAAAGTAAA, experimental (RegulonDB)

Regulator gene: b1608, DNA-binding transcriptional regulator RstA
